Organism: Homo sapiens
Source: HumanCyc (gene list; steps from MetaCyc)

Steps:
1. a [glycerolipid]-linoleate + H2O => linoleate + a glycerolipid + H+ (EC 3.1.1.4)
2. linoleate + dioxygen => (13S)-HPODE (EC 1.13.11.12)
3. (13S)-HPODE + 2 glutathione => 13(S)-HODE + glutathione disulfide + H2O (EC 1.11.1.12)
4. 13(S)-HODE + an oxidized electron carrier => 13-oxo-9Z,11E-ODE + a reduced two electron carrier
5. linoleate + dioxygen => (9S)-HPODE (EC 1.13.11.58)
   follows step 1
6. (9S)-HPODE + 2 glutathione => 9(S)-HODE + glutathione disulfide + H2O (EC 1.11.1.12)
7. 9(S)-HODE + an oxidized electron carrier => 9-oxo-ODE + a reduced two electron carrier
8. linoleate + a reduced [NADPH-hemoprotein reductase] + dioxygen => 9,10-epoxy-12-cis-octadecenoate + an oxidized [NADPH-hemoprotein reductase] + H2O (EC 1.14.14.M33)
   follows step 1
9. 9,10-epoxy-12-cis-octadecenoate + H2O => 9,10-DiHOME (EC 3.3.2.10)
10. linoleate + a reduced [NADPH-hemoprotein reductase] + dioxygen => vernolate + an oxidized [NADPH-hemoprotein reductase] + H2O (EC 1.14.14.M33)
   follows step 1
11. vernolate + H2O => (9Z)-12,13-dihydroxyoctadeca-9-enoate (EC 3.3.2.10)
12. (13S)-HPODE + H2O => 9,12,13-TriHOME
   follows step 2
13. (9S)-HPODE + H2O => 9(S),10(S),13(S)-TriHOME
   follows step 5
14. linoleate => trans-EKODE-(E)-Ib
   follows step 1

Genes (5): CYP2C9, EPHX1, EPHX2, EPHX3, EPHX4

Pathway name: linoleate metabolites biosynthesis

Identifier: PWY-8395
Pathway class: Fatty Acid and Lipid Biosynthesis
Linked pathways: a [glycerolipid]-linoleate -> linoleate biosynthesis I (plants)
Expected taxonomic range: Eukaryota
